Ignavine
KEGG compound C17485

Properties:
Formula: C27H31NO5
Exact mass: 449.2202
Mol weight: 449.54

Cross-references:
CAS: 1357-76-2
PubChem: 163311803
KNApSAcK: C00024912
